Organism: Homo sapiens
Source: DisGeNet, disease

Members (6):
1. BCL2, SHCBP1, SS18, SSX1, SSX2, VIM

Category: synovial sarcoma